4-cumylphenol
Rodentia, Comparative Toxicogenomics Database, MeSH C516284

Effects on cell and tissue processes:
- 4-cumylphenol results in increased positive regulation of intracellular estrogen receptor signaling pathway, in Uterus (PMID 30192161)
